Pathway figure: Schematic presentation of reconstructing the biosynthetic pathway for de novo production of protoberberines and BZDAs in yeast
Paper: De novo production of protoberberine and benzophenanthridine alkaloids through metabolic engineering of yeast. Xiang Jiao, et al. Nat Commun. 2024;15(NA). PMC11464499, F1
Automatic matches of the figure's words to Homo sapiens gene names (unchecked): ADHFE1, COX8A, TCFL5, MSX2, POMC, CSE1L, CTNND1, BCAR1, TMX2-CTNND1, SMS, TBX4, SEPHS1, PDSS1

Caption: To enable the reconstruction of the complete pathway more accessible, it is divided into eight modules as different colors highlighted. Module I (pink) initiates from the condensation of dopamine and 4-HPAA to generate the first BIA compound (S)-norcoclaurine ((S)-NOR), which was sequentially converted into the core intermediates (S)-reticuline ((S)-RET) and (S)-scoulerine ((S)-SCO) in module II (blue) and module III (green). Module IV (sky blue), module V (gray), module VI (yellow) and module VIII (orange), diverged from the branch point intermediate (S)-SCO, aim to produce palmatine, berberine, sanguinarine, and chelerythrine, respectively. Module VII (rose) focuses on extending the pathway from sanguinarine to biosynthesize Chelirubine
